Complex: Emerin complex 32
Species: Homo sapiens
Database: CORUM
Description: Complexes are named on the basis of their S300 elution fraction number. Subunits 9-22 were identified via LCMS/MS analysis.
Functions: nucleus; DNA topological change; chromosome organization
Disease: Emerin is involved in Emery-Dreifuss muscular dystrophy (EDMD).
Purification: affinity chromatography technology; molecular sieving; ion exchange chromatography
Reference: PMID 17620012

Subunits (22):
- HDAC1 (histone deacetylase 1): Histone deacetylase 1
- TBL1Y (transducin beta like 1 Y-linked): F-box-like/WD repeat-containing protein TBL1Y
- SMARCC1 (SWI/SNF related BAF chromatin remodeling complex subunit C1): SWI/SNF complex subunit SMARCC1
- MED4 (mediator complex subunit 4): Mediator of RNA polymerase II transcription subunit 4
- RCOR1 (REST corepressor 1): REST corepressor 1
- SAP18 (Sin3A associated protein 18): Histone deacetylase complex subunit SAP18
- SPTAN1 (spectrin alpha, non-erythrocytic 1): Spectrin alpha chain, non-erythrocytic 1
- LMNB1 (lamin B1): Lamin-B1
- SMARCB1 (SWI/SNF related BAF chromatin remodeling complex subunit B1): SWI/SNF-related matrix-associated actin-dependent regulator of chromatin subfamily B member 1
- EMD (emerin): Emerin
- HDAC3 (histone deacetylase 3): Histone deacetylase 3
- TBL1XR1 (TBL1X/Y related 1): F-box-like/WD repeat-containing protein TBL1XR1
- NMI (N-myc and STAT interactor): N-myc-interactor
- RBL2 (RB transcriptional corepressor like 2): Retinoblastoma-like protein 2
- H3C1 (H3 clustered histone 1): Histone H3.1
- ACTB (actin beta): Actin, cytoplasmic 1
- RBL1 (RB transcriptional corepressor like 1): Retinoblastoma-like protein 1
- SMARCC2 (SWI/SNF related BAF chromatin remodeling complex subunit C2): SWI/SNF complex subunit SMARCC2
- TRIM28 (tripartite motif containing 28): Transcription intermediary factor 1-beta
- BANF2 (BANF family member 2): Barrier-to-autointegration factor-like protein
- DPY30 (dpy-30 histone methyltransferase complex regulatory subunit): Protein dpy-30 homolog
- CHD4 (chromodomain helicase DNA binding protein 4): Chromodomain-helicase-DNA-binding protein 4
